Organism: Homo sapiens

Regulation collected from pathway and interaction resources:
IL13 (Interleukin-13) acts on [this complex] [CellChatDB, DLRP, HPMR, ICELLNET; PMID 11278629, 12704343, 19586918, 9013879]
IL4 (Interleukin-4) acts on [this complex] [CellChatDB, DLRP; PMID 19586918]

Intercellular roles and location: cell surface, extracellular, plasma membrane, plasma membrane transmembrane, receptor, transmembrane

Target: IL13RA1+IL4R
Identifier: complex of P24394_P78552